# APRIL
Organism: Homo sapiens
Source: CellChatDB complex, pathway

Members (3):
1. TNFRSF13B, TNFRSF17, TNFSF13